# 4-Ethyl-7-hydroxy-3-(p-methoxyphenyl)coumarin
KEGG compound C14720

[Properties]
* Formula: C18H16O4
* Exact mass: 296.1049
* Mol weight: 296.3172

[Cross-references]
* CAS: 5219-17-0
* PubChem: 17395719
* ChEBI: 34403
* NIKKAJI: J118.425C
